Schematic view of Scrophularia buergeriana extract (SBE) regulating reactive oxygen species (ROS) levels and the apoptotic signaling cascade
Neuroprotective effects of Scrophularia buergeriana extract against glutamate-induced toxicity in SH-SY5Y cells. Hae Jin Lee, et al. Int J Mol Med. 2019 May;43(5):2144-2152. PMC6443351, F6

Schematic view of Scrophularia buergeriana extract (SBE) regulating reactive oxygen species (ROS) levels and the apoptotic signaling cascade. Excessive glutamate caused ROS generation and induces neuronal cell apoptosis. The generated ROS triggers p38 and Bcl-2-associated X protein (Bax) protein and damage to mitochondrial function. The activated caspase-3 and poly (adenosine diphosphate (ADP)-ribose) polymerase (PARP) proteins result in apoptosis. SBE treatment reduces the production of ROS by regulating the expression of enzymes, including superoxide dismutase (SOD)1, SOD2 and glutathione peroxidase-1 (GPx-1) and also inhibits the apoptotic pathway.
